# KIF13A
Type: protein
Organism: Homo sapiens
Identifier: Q9H1H9
Protein name: Kinesin-like protein KIF13A

Curated causal relations that act on it:
1. BLOC-2 (complex: HPS6, HPS3, HPS5) up-regulates the activity of KIF13A by binding.
  Evidence (PMID 30404817; Homo sapiens): Recycling endosomes (REs) are transient endosomal tubular intermediates of early/sorting endosomes (E/SEs) that function in cargo recycling to the cell surface and deliver the cell type-specific cargo to lysosome-related organelles such as melanosomes in melanocytes. Taken together, these findings suggest that Rab22A promotes the assembly of a BLOC-1-BLOC-2-KIF13A complex on E/SEs to generate REs that maintain cellular and organelle homeostasis.